Drug: Zucapsaicin (USAN/INN)
KEGG drug D06388

Properties:
* Formula: C18H27NO3
* Exact mass: 305.1991
* Mol weight: 305.41

Efficacy:
* Analgesic (topical), Transient receptor potential (TRP) channel agonist

Targets:
* TRPV1

Pathways of the targets:
* Neuroactive ligand-receptor interaction (hsa04080)

Classification:
* Anatomical Therapeutic Chemical (ATC) classification > M MUSCULO-SKELETAL SYSTEM > M02 TOPICAL PRODUCTS FOR JOINT AND MUSCULAR PAIN > M02A TOPICAL PRODUCTS FOR JOINT AND MUSCULAR PAIN > M02AB Capsaicin and similar agents > M02AB02 Zucapsaicin
* Target-based classification of drugs > Ion channels > Voltage-gated ion channels > Transient receptor potential channels > TRPV1

Comment:
* cis-isomer of Capsaicin
* ATC code: M02AB02

Cross-references:
* CAS: 25775-90-0
* PubChem: 47208045
* LigandBox: D06388
